# Mannomustine dihydrochloride
KEGG compound C19441
Also called: Degranol

## Properties
- Formula: C10H22Cl2N2O4. 2HCl
- Exact mass: 376.049
- Mol weight: 378.1206

## Cross-references
- CAS: 551-74-6
- PubChem: 124490113
- ChEBI: 82481
